Functional roles, each with the reactions it catalyses.

tRNA (Guanine37-N1) -methyltransferase (EC 2.1.1.31)
  rxn13784: (nothing) <=> RNA transcription

The SEED subsystem above is tRNA modification position 37.